An enzyme

## Reaction
- acetylcholine + H2O = choline + acetate

## Reactions in KEGG
- Acetylcholine + H2O <=> Choline + Acetate (R01026)

## Substrates
- acetylcholine; H2O

## Products
- choline; acetate

## Pathways
- Glycerophospholipid metabolism (map00564)

Name of this enzyme: acetylcholinesterase
EC 3.1.1.7
Class: Hydrolases > Acting on ester bonds > Carboxylic-ester hydrolases
Systematic name: acetylcholine acetylhydrolase
Also called: true cholinesterase; choline esterase I; cholinesterase; acetylthiocholinesterase; acetylcholine hydrolase; acetyl.beta-methylcholinesterase; AcCholE

## Comment
- Acts on a variety of acetic esters; also catalyses transacetylations.

## Orthologs
- acetylcholinesterase (ACHE, K01049): human ACHE

## History
- EC 3.1.1.7 created 1961

## References
- Augustinsson K-B. Cholinesterases. A study in comparative enzymology. Acta Physiol Scand 15, Suppl. 2 (1948)
- BERGMANN F et al. Effect of pH on the activity of eel esterase towards different substrates. Biochem J 68:493-9 (1958) PMID:13522650
- Ciliv G and Ozand PT. Human erythrocyte acetylcholinesterase purification, properties and kinetic behavior. Biochim Biophys Acta 284:136-56 (1972) PMID:5073758
- Leuzinger W et al. Acetylcholinesterase. II. Crystallization, absorption spectra, isoionic point. Proc Natl Acad Sci U S A 59:620-3 (1968) PMID:5238989
- NACHMANSOHN D and WILSON IB. The enzymic hydrolysis and synthesis of acetylcholine. Adv Enzymol Relat Subj Biochem 12:259-339 (1951) PMID:14885021
- ZITTLE CA et al. Purification of human red cell acetylcholinesterase by electrophoresis, ultracentrifugation and gradient extraction. Arch Biochem 56:469-75 (1955) PMID:14377597
